Pathway: alpha-ribazole biosynthesis
Organism: Salmonella schwarzengrund (strain CVM19633)

Class: Nucleoside biosynthesis

Sub-pathway: alpha-ribazole from 5,6-dimethylbenzimidazole
Step 1 of 2: Nicotinate-nucleotide--dimethylbenzimidazole phosphoribosyltransferase, gene cobT (SeSA_A2185), UniProt B4TZP5, EC 2.4.2.21
  5,6-dimethylbenzimidazole + nicotinate beta-D-ribonucleotide = alpha-ribazole 5'-phosphate + nicotinate + H(+) [RHEA:11196]
  Function: Catalyzes the synthesis of alpha-ribazole-5'-phosphate from nicotinate mononucleotide (NAMN) and 5,6-dimethylbenzimidazole (DMB).
  Evidence for the pathway: by sequence model
